ahr signal transduction pathway

Organism: Homo sapiens
Source: BioCarta (as imported by the Pathway Interaction Database) ahrpathway

Steps (the source gives no order; links and order are inferred where one step's product is used by another):

(1) Complex assembly
HSP90/HSP90/XAP2 + AhR + 2,3,7,8-tetrachlorodibenzodioxin -> AhR/HSP90/HSP90/TCDD [cytoplasm]
Where:
  HSP90/HSP90/XAP2 = complex of 2 HSP90 (HSP90AA1), XAP2 (AIP)
  AhR/HSP90/HSP90/TCDD = complex of 2 HSP90 (HSP90AA1), AhR, XAP2 (AIP)
Leads to: step 2

(2) Transport
AhR/HSP90/HSP90/TCDD [cytoplasm] -> AhR/HSP90/HSP90/TCDD [nucleus]
Leads to: step 3

(3) Complex assembly
AhR/HSP90/HSP90/TCDD -> AhR/TCDD + HSP90/HSP90/XAP2
Compartment: nucleus
Where:
  AhR/TCDD = complex of AhR, 2,3,7,8-tetrachlorodibenzodioxin
Leads to: step 4

(4) Complex assembly
ARNT + AhR/TCDD -> AhR/Arnt/TCDD
Compartment: nucleus
Where:
  AhR/Arnt/TCDD = complex of AhR, 2,3,7,8-tetrachlorodibenzodioxin, ARNT
Leads to: step 5

(5) Gene expression
Positive regulators: AhR/Arnt/TCDD [nucleus]

Genes (4): AHR, AIP, ARNT, HSP90AA1